Curated chemical-gene interactions, Comparative Toxicogenomics Database
Organism: Homo sapiens

The compound results in increased expression of protein modified form:
- CHEK1, CHEK2, H2AX (PMID 25269479)

The compound results in increased phosphorylation of protein:
- ATR (PMID 25269479)
- H2AX (PMID 21710981)

Interactions in context:
- 3-amino-6-(4-(methylsulfonyl)phenyl)-N-phenylpyrazine-2-carboxamide inhibits the reaction [the compound results in increased phosphorylation of ATR protein] (PMID 25269479)
- ATR protein results in decreased susceptibility to the compound (PMID 25269479)
- 3-amino-6-(4-(methylsulfonyl)phenyl)-N-phenylpyrazine-2-carboxamide inhibits the reaction [the compound results in increased expression of CHEK1 protein modified form] (PMID 25269479)
- 3-amino-6-(4-(methylsulfonyl)phenyl)-N-phenylpyrazine-2-carboxamide inhibits the reaction [the compound results in increased expression of H2AX protein modified form] (PMID 25269479)
- TP53 protein results in decreased susceptibility to the compound (PMID 25269479)

Effects on cell and tissue processes:
- the compound results in decreased cell population proliferation, in Central Nervous System, Cell Line, Tumor (PMID 21710981)
- the compound results in decreased cell population proliferation, in Skin, Cell Line, Tumor (PMID 21710981)
- 3-amino-6-(4-(methylsulfonyl)phenyl)-N-phenylpyrazine-2-carboxamide inhibits the reaction [the compound results in increased mitotic DNA replication checkpoint signaling], in HT29 Cells (PMID 25269479)
- the compound results in increased mitotic DNA replication checkpoint signaling, in HT29 Cells (PMID 25269479)
- 3-amino-6-(4-(methylsulfonyl)phenyl)-N-phenylpyrazine-2-carboxamide inhibits the reaction [the compound results in increased mitotic G2 DNA damage checkpoint signaling], in HT29 Cells (PMID 25269479)
- the compound results in increased mitotic G2 DNA damage checkpoint signaling, in HT29 Cells (PMID 25269479)
- 3-amino-6-(4-(methylsulfonyl)phenyl)-N-phenylpyrazine-2-carboxamide promotes the reaction [the compound results in increased positive regulation of apoptotic process], in HT29 Cells (PMID 25269479)
- the compound results in increased positive regulation of apoptotic process, in HT29 Cells (PMID 25269479)
- 3-amino-6-(4-(methylsulfonyl)phenyl)-N-phenylpyrazine-2-carboxamide promotes the reaction [the compound results in increased positive regulation of cell death], in Mammary Glands, Human, Cell Line, Tumor (PMID 25269479)
- ATR mRNA inhibits the reaction [the compound results in increased positive regulation of cell death], in Mammary Glands, Human, Cell Line, Tumor (PMID 25269479)
- the compound results in increased positive regulation of cell death, in HCT116 Cells (PMID 25269479)
- the compound results in increased positive regulation of cell death, in Mammary Glands, Human, Cell Line, Tumor (PMID 25269479)
- TP53 mRNA inhibits the reaction [the compound results in increased positive regulation of cell death], in HCT116 Cells (PMID 25269479)
- 3-amino-6-(4-(methylsulfonyl)phenyl)-N-phenylpyrazine-2-carboxamide inhibits the reaction [the compound results in increased replication fork arrest], in HT29 Cells (PMID 25269479)
- the compound results in increased replication fork arrest, in HT29 Cells (PMID 25269479)

Compound: NSC 724998 (MeSH C553898)
